Text mining of the figure suggests these Homo sapiens genes: SHH, KCP, SMO, GLI3, CTNNB1, CCND1, RET, GDNF, GRB2

Caption: Schema of major signaling pathways involved in renal development (for space and clarity, not all factors in each pathway shown)
Paper: Cell and molecular biology of kidney development. Kimberly J. Reidy, et al. Semin Nephrol. ;29(4):321-337. PMC2789488, F3
Pathway figure: Schema of major signaling pathways involved in renal development (for space and clarity, not all factors in each pathway shown)
